Pathway figure: DEGs from GSE49028 dataset of binge ethanol-treated mice on signaling pathways related to anxiety and locomotor activity
Paper: Sex dependent correlation of spleen atrophy and behavior deficits induced by binge treatment with ethanol in rodent models. Jonathan Zhang, et al. NeuroImmune Pharm Ther. 2024 Dec 11;4(1). PMC12041846, F6D
Text mining of the figure suggests these Homo sapiens genes: TARP, DLG1, EPB41L1, AKAP5, PICK1, MYO6, GRIP1, GRIP2

Caption: Regulation of DEGs from GSE49028 dataset of binge ethanol-treated mice on signaling pathways related to anxiety and locomotor activity. Regulation of glutamate binding, activation of AMPA receptors and synaptic plasticity through overlay of DEGs onto glutamate binding, activation of AMPA receptors and synaptic plasticity. Ca+ and K+ transport was predicted to be activated (z-score activation=1.265, −log(p-value)=1.41)
